Organism: Escherichia coli K-12 MG1655
Source: RegulonDB 14.5

Promoters:
- fliFp2 (first gene fliF, flagellar basal-body MS-ring and collar protein); -35 box GAGTG; -10 box GCCAATAA; weak evidence; PMID 14529615, 1551848, 16997971, 11520622, 16855242
- trgp (first gene trg, methyl-accepting chemotaxis protein Trg); -35 box TAAGTAAT; -10 box GCCGATGA; strong evidence; PMID 19838305, 3306678, 19843224
- ynjHp2 (first gene ynjH, DUF1496 domain-containing protein YnjH); -35 box TAACC; -10 box GACGCTAA; weak evidence; PMID 14529615, 17576668, 16997971, 11520622, 16855242
- rdcAp2 (first gene rdcA, regulator of diguanylate cyclase RdcA); -35 box TAAAT; -10 box GCAGTAAT; weak evidence; PMID 14529615, 17576668, 16997971, 11520622, 16855242
- rdcAp1 (first gene rdcA, regulator of diguanylate cyclase RdcA); -35 box TCTTG; -10 box GCCGAAAA; weak evidence; PMID 14529615, 17576668, 16997971, 11520622, 16855242
- ykfBp1 (first gene ykfB, CP4-6 prophage; protein YkfB); -35 box AGAAA; -10 box GCCCATGA; weak evidence; PMID 14529615, 17576668, 16997971, 11520622, 16855242
- ykfBp2 (first gene ykfB, CP4-6 prophage; protein YkfB); -35 box TGATG; -10 box GCCGATAA; weak evidence; PMID 14529615, 17576668, 16997971, 11520622, 16855242
- hemLp1 (first gene hemL, glutamate-1-semialdehyde 2,1-aminomutase); -35 box TGAAT; -10 box GCCATTCA; weak evidence; PMID 14529615, 17576668, 16997971, 11520622, 16855242
- hemLp2 (first gene hemL, glutamate-1-semialdehyde 2,1-aminomutase); -35 box TACAA; -10 box GACGAGTA; weak evidence; PMID 14529615, 17576668, 16997971, 11520622, 16855242
- flxAp (first gene flxA, Qin prophage; PF14282 family protein FlxA); -35 box TAAAG; -10 box GCCGATAG; weak evidence; PMID 11520622, 14529615, 17576668, 9358034, 16997971, 16855242
- fliCp (first gene fliC, flagellar filament structural protein); -35 box TAAAG; -10 box GACGATAA; strong evidence; PMID 10586520, 11104815, 11520622, 14529615, 16135237, 3306678, 9209042, 16997971, 16855242, 32076637
- motRp (first gene motR, small RNA MotR); -35 box TAAAC; -10 box GCCGATAT; weak evidence; PMID 10586520, 11031114, 11520622, 14529615, 16997971, 29476659, 16855242
- tsrp2 (first gene tsr, methyl-accepting chemotaxis protein Tsr); -35 box TAAAG; -10 box GCCGAAAA; strong evidence; PMID 10586520, 11031114, 11104815, 11520622, 14529615, 2644646, 3306678, 9209042
- flgMp (first gene flgM, anti-sigma factor for FliA (σ28)); -35 box TAAAG; -10 box GCCGATAA; weak evidence; PMID 10586520, 11031114, 11104815, 14529615, 11520622, 16997971, 16855242
- flgKp (first gene flgK, flagellar hook-filament junction protein 1); -35 box TCAAG; -10 box GCCGATAA; weak evidence; PMID 10586520, 11031114, 11104815, 11520622, 14529615, 9209042, 16997971, 27186988, 16855242
- aerp (first gene aer, aerotaxis receptor); -35 box TAAAG; -10 box GCCGACAT; strong evidence; PMID 11104815, 11520622, 14529615, 19843224
- tarp (first gene tar, methyl-accepting chemotaxis protein Tar); -35 box TAAAG; -10 box GCCGATAA; strong evidence; PMID 10586520, 14529615, 2644646, 3306678, 9209042, 11031114, 7590326
- ycgRp (first gene ycgR, flagellar brake protein YcgR); -35 box TTAAG; -10 box ACCGATAA; weak evidence; PMID 11031114, 14529615, 17576668
- yhjHp (first gene pdeH, cyclic di-GMP phosphodiesterase PdeH); -35 box TAAAG; -10 box GCCGATAA; weak evidence; PMID 11031114, 14529615, 17576668
- insLp6; -35 box CTTAAG; -10 box CCTGATAT; weak evidence; PMID 14529615
- caiEp3; -35 box CTACCG; -10 box GCCGGTAG; weak evidence; PMID 14529615
- caiEp7; -35 box TTGAAG; -10 box GCCGAGAA; weak evidence; PMID 14529615
- dxrp4; -35 box ATAAAG; -10 box GACGATCG; weak evidence; PMID 14529615
- yagGp9; -35 box TTTAAG; -10 box GCGGAATA; weak evidence; PMID 14529615
- ykgCp8; -35 box ATTAAG; -10 box GACGATAA; weak evidence; PMID 14529615
- yaiIp3; -35 box CAGAAG; -10 box GCCGGAAG; weak evidence; PMID 14529615
- ampGp6; -35 box TTGAAG; -10 box TCCAACAA; weak evidence; PMID 14529615
- ybaYp3; -35 box ATAACG; -10 box TCCGATGG; weak evidence; PMID 14529615
- ybaMp3; -35 box ATGAAG; -10 box GCCGCCAT; weak evidence; PMID 14529615
- ybaNp9; -35 box CTAAAG; -10 box GCTGACAA; weak evidence; PMID 14529615
- ybbJp1; -35 box CTGAAG; -10 box GCCGAAGC; weak evidence; PMID 14529615
- ybdJp5; -35 box AAAAAG; -10 box GCCGGTGA; weak evidence; PMID 14529615
- insLp5; -35 box CTTAAG; -10 box CCTGATAT; weak evidence; PMID 14529615
- rnkp7; -35 box ATAAAG; -10 box TCTGATTT; weak evidence; PMID 14529615
- cobCp6; -35 box CTGCCG; -10 box GCTGAAAC; weak evidence; PMID 14529615
- ybfAp8; -35 box CAAAAG; -10 box TCAGATAA; weak evidence; PMID 14529615
- galMp4; -35 box CTGCCG; -10 box GCTGAACA; weak evidence; PMID 14529615
- ybhNp5; -35 box CAAACG; -10 box GACCAAAA; weak evidence; PMID 14529615
- ybiXp2; -35 box CTACCG; -10 box GCCAAGAA; weak evidence; PMID 14529615
- ybiWp4; -35 box TAAAAG; -10 box GCCGCCGA; weak evidence; PMID 14529615
- clpSp7; -35 box CTGCCG; -10 box GATGATAA; weak evidence; PMID 14529615
- ycaIp8; -35 box GTAAAG; -10 box GCCAATAT; weak evidence; PMID 14529615
- torTp7; -35 box TTCACG; -10 box GGTGAAAA; weak evidence; PMID 14529615
- ymdAp9; -35 box CTCAAG; -10 box GAGGAAAT; weak evidence; PMID 14529615
- yceIp5; -35 box TTGACG; -10 box GCCGACGC; weak evidence; PMID 14529615
- lolCp6; -35 box CTGACG; -10 box GACGTTTA; weak evidence; PMID 14529615
- ycfDp5; -35 box TTCACG; -10 box TCCGTTAT; weak evidence; PMID 14529615
- nudJp6; -35 box CAAAAG; -10 box GCTGAAGA; weak evidence; PMID 14529615
- ymgEp7; -35 box CTCACG; -10 box ACTGACAA; weak evidence; PMID 14529615
- trpAp8; -35 box ATAAAG; -10 box CACGATAT; weak evidence; PMID 14529615
- pgpBp8; -35 box TTTAAG; -10 box CCAGATAA; weak evidence; PMID 14529615
- insHp7; -35 box CTCCAG; -10 box GCCGGAAA; weak evidence; PMID 14529615
- ydcFp4; -35 box CTCACG; -10 box AACGATAA; weak evidence; PMID 14529615
- yncDp11; -35 box ATGACG; -10 box ACCGATAT; weak evidence; PMID 14529615
- adhPp5; -35 box TTGACG; -10 box GCCGAATA; weak evidence; PMID 14529615
- chbGp5; -35 box TTAAAG; -10 box GCCAGTAA; weak evidence; PMID 14529615
- ynjFp6; -35 box CTCACG; -10 box GCTGACTT; weak evidence; PMID 14529615
- dmlAp4; -35 box CTCCAG; -10 box GCTGACGA; weak evidence; PMID 14529615
- yoaCp7; -35 box ATTAAG; -10 box ATCGATAA; weak evidence; PMID 14529615
- prcp1; -35 box CAAAAG; -10 box GCCAAAAA; weak evidence; PMID 14529615
- flhCp3; -35 box TTGACG; -10 box GACGATCT; weak evidence; PMID 14529615
- yecJp4; -35 box ATGACG; -10 box GCTGAAGA; weak evidence; PMID 14529615
- yecHp5; -35 box TTCACG; -10 box GACGATCT; weak evidence; PMID 14529615
- yedVp6; -35 box CAAAAG; -10 box CCTGAAAA; weak evidence; PMID 14529615
- yodBp14; -35 box CTCACG; -10 box GCTGGTTA; weak evidence; PMID 14529615
- insHp4; -35 box CTGAAG; -10 box TGTGATAA; weak evidence; PMID 14529615
- cldp10; -35 box CAGAAG; -10 box GCAGATAA; weak evidence; PMID 14529615
- yeiRp3; -35 box TTAACG; -10 box GCGGATGA; weak evidence; PMID 14529615
- ecop7; -35 box ATAAAG; -10 box GATGAATA; weak evidence; PMID 14529615
- rcsCp5; -35 box ATGACG; -10 box GGTGATGA; weak evidence; PMID 14529615
- yfaDp5; -35 box CACAAG; -10 box TCCGATTA; weak evidence; PMID 14529615
- yfdPp9; -35 box CTGAAG; -10 box GCTGATAA; weak evidence; PMID 14529615
- fryAp6; -35 box CTGACG; -10 box CCTGATTA; weak evidence; PMID 14529615
- insLp5; -35 box CTTAAG; -10 box CCTGATAT; weak evidence; PMID 14529615
- yfeXp5; -35 box CTGAAG; -10 box GACGATAC; weak evidence; PMID 14529615
- yfeZp3; -35 box ATGACG; -10 box GCTTATTA; weak evidence; PMID 14529615
- ppkp5; -35 box CTGCCG; -10 box GCCGACGA; weak evidence; PMID 14529615
- pbpCp1; -35 box ATTAAG; -10 box GACGATCG; weak evidence; PMID 14529615
- yphBp2; -35 box CTGACG; -10 box GCCGCGTA; weak evidence; PMID 14529615
- kgtPp7; -35 box CAAAAG; -10 box TCGGATTA; weak evidence; PMID 14529615
- yfiRp8; -35 box ATGAAG; -10 box GCTGATGA; weak evidence; PMID 14529615
- ispFp2; -35 box ATGAAG; -10 box GACGAAGC; weak evidence; PMID 14529615
- ygdGp2; -35 box ATAAAG; -10 box TACGAAAC; weak evidence; PMID 14529615
- ygdRp5; -35 box ATAACG; -10 box GACTATTA; weak evidence; PMID 14529615
- yqeIp8; -35 box TTAAAG; -10 box CATGATAA; weak evidence; PMID 14529615
- yggLp3; -35 box TTGAAG; -10 box GACGGTTA; weak evidence; PMID 14529615
- glcAp12; -35 box TTACAG; -10 box GCTTATTA; weak evidence; PMID 14529615
- ygjQp6; -35 box CTAACG; -10 box GCAGAACA; weak evidence; PMID 14529615
- alxp3; -35 box AAAAAG; -10 box TCCGACGT; weak evidence; PMID 14529615
- rsmIp6; -35 box CAAACG; -10 box TACCATAA; weak evidence; PMID 14529615
- yraQp4; -35 box CTTCAG; -10 box GCTGAATA; weak evidence; PMID 14529615
- nlpIp2; -35 box CTGCAG; -10 box GCTGCTGA; weak evidence; PMID 14529615
- yhcFp5; -35 box TTTAAG; -10 box ACCGACAT; weak evidence; PMID 14529615
- yhcMp4; -35 box CTTCAG; -10 box GCTGATTA; weak evidence; PMID 14529615
- tldDp7; -35 box CAAACG; -10 box TCGGATAA; weak evidence; PMID 14529615
- rrfFp2; -35 box CAGAAG; -10 box GCCGATGG; weak evidence; PMID 14529615
- slyDp5; -35 box TTTAAG; -10 box GCTGCAGA; weak evidence; PMID 14529615
- nudEp9; -35 box ATTAAG; -10 box GCTGATCA; weak evidence; PMID 14529615
- yrfFp12; -35 box CTCAAG; -10 box GCCGATAG; weak evidence; PMID 14529615
- hslOp3; -35 box AAAAAG; -10 box TACGATTT; weak evidence; PMID 14529615
- greBp8; -35 box CTTAAG; -10 box GGCGAAAC; weak evidence; PMID 14529615
- rtcAp6; -35 box GTAAAG; -10 box GACGAAAT; weak evidence; PMID 14529615
- rsmDp11; -35 box TTAACG; -10 box GCTAAAAA; weak evidence; PMID 14529615
- dcrBp8; -35 box TTAAAG; -10 box TGTGATAA; weak evidence; PMID 14529615
- yhiMp10; -35 box ATGAAG; -10 box GAAGATAA; weak evidence; PMID 14529615
- ghrBp2; -35 box CAGAAG; -10 box GCCGTGTA; weak evidence; PMID 14529615
- glmSp2; -35 box GTAAAG; -10 box GCCGGCTA; weak evidence; PMID 14529615
- hsrAp6; -35 box ATAAAG; -10 box GGCGATTG; weak evidence; PMID 14529615
- aspTp1; -35 box CAGAAG; -10 box GCCGATGG; weak evidence; PMID 14529615
- trpTp2; -35 box CAGAAG; -10 box GCCGATGG; weak evidence; PMID 14529615
- hdfRp6; -35 box CTCAAG; -10 box GATGGTGA; weak evidence; PMID 14529615
- yifBp9; -35 box CTACAG; -10 box GCACATAA; weak evidence; PMID 14529615
- rhtCp2; -35 box AAAAAG; -10 box TCCGTAAA; weak evidence; PMID 14529615
- ubiEp4; -35 box ATGAAG; -10 box GATGAATA; weak evidence; PMID 14529615
- yihOp3; -35 box CTGACG; -10 box GCCGAACG; weak evidence; PMID 14529615
- frvRp4; -35 box CTCACG; -10 box TCTGACGA; weak evidence; PMID 14529615
- pflDp4; -35 box ATCAAG; -10 box GCTGGCAA; weak evidence; PMID 14529615
- yjaHp1; -35 box GTAAAG; -10 box GCAGCTAA; weak evidence; PMID 14529615
- purDp1; -35 box ATGACG; -10 box GCCGACGA; weak evidence; PMID 14529615
- yjaAp4; -35 box CAGAAG; -10 box GCCGATGG; weak evidence; PMID 14529615
- rluFp6; -35 box TAAAAG; -10 box TCCGGTTA; weak evidence; PMID 14529615
- yjcOp3; -35 box CTTAAG; -10 box GCCGGAGT; weak evidence; PMID 14529615
- yjdLp4; -35 box TTCACG; -10 box GCTGATGG; weak evidence; PMID 14529615
- ytfIp11; -35 box TTAAAG; -10 box GCTAATAA; weak evidence; PMID 14529615
- yjgAp5; -35 box ATAACG; -10 box GCCGGTGG; weak evidence; PMID 14529615
- yjgAp9; -35 box CTAATG; -10 box GACGGCAA; weak evidence; PMID 14529615
- yjgAp11; -35 box CTGACG; -10 box TCCGATTT; weak evidence; PMID 14529615
- tabAp5; -35 box CTGCCG; -10 box GACAATAA; weak evidence; PMID 14529615
- yjhUp8; -35 box AAAAAG; -10 box TTCGATTA; weak evidence; PMID 14529615
- pyrEp4; -35 box GTTGAAG; -10 box CGACAT; weak evidence; PMID 14529615
- mpaAp4; -35 box GTTGAAG; -10 box CCGCAA; weak evidence; PMID 14529615
- srmBp4; -35 box ATGAAG; -10 box TATAAT; weak evidence; PMID 14529615
- vesp (first gene ves, HutD family protein Ves); -35 box TAACG; -10 box GCCGATAA; strong evidence; PMID 11873911, 14529615, 17576668
- hemLp (first gene hemL, glutamate-1-semialdehyde 2,1-aminomutase); -35 box TGACG; -10 box ATGAATAA; strong evidence; PMID 12813061, 14529615
- lolBp (first gene lolB, outer membrane lipoprotein LolB); -35 box TTAAG; -10 box GACGATAG; weak evidence; PMID 14529615, 18158297, 7679718
- fliEp2 (first gene fliE, flagellar protein FliE); -35 box TGCTT; -10 box GCCAATAA; weak evidence; PMID 14529615, 1551848
- ppdAp (first gene ppdA, prepilin-type N-terminal cleavage/methylation domain-containing protein PpdA); -35 box TAAAT; -10 box GCCGAAGA; weak evidence; PMID 11520622, 14529615
- ygbKp (first gene ygbK, putative 3-oxo-tetronate kinase YgbK); -35 box TTAAG; -10 box GCCGATAC; weak evidence; PMID 11520622, 14529615, 16997971, 16855242
- modAp1 (first gene modA, molybdate ABC transporter periplasmic binding protein); -35 box TCAAC; -10 box GCCGATAT; weak evidence; PMID 14529615, 16997971, 17576668, 11520622, 16855242
- ynjHp1 (first gene ynjH, DUF1496 domain-containing protein YnjH); -35 box TAAAG; -10 box ACCGTTAT; weak evidence; PMID 14529615, 16997971, 17576668, 11520622, 16855242
- yecFp (first gene yecF, DUF2594 domain-containing protein YecF); -35 box TAACG; -10 box GCCGATAT; weak evidence; PMID 14529615, 16997971, 11520622, 16855242
- yjcSp; weak evidence; PMID 16997971
- fliDp1; strong evidence; PMID 10586520, 11031114, 11104815, 11520622, 3306678, 9209042
- yhiLp; weak evidence; PMID 16997971
- oppAp (first gene oppA, oligopeptide ABC transporter periplasmic binding protein); -35 box AGTCG; -10 box AACGATAA; weak evidence; PMID 14529615, 18158297, 8521047, 3080404
- fliAp2 (first gene fliA, RNA polymerase sigma factor FliA); -35 box TGCAG; -10 box GCCGATAA; strong evidence; PMID 10586520, 11520622, 14529615, 8550423, 8866483
- fliLp2 (first gene fliL, flagellar protein FliL); -35 box TCAAG; -10 box GCCGATAA; strong evidence; PMID 10586520, 11104815, 14529615, 2644646, 3306678, 8866483

Genes transcribed (76):
aer, cheA, cheB, cheR, cheW, cheY, cheZ, flgK, flgL, flgM, flgN, flgO, fliA, fliC, fliD, fliE, fliF, fliG, fliH, fliI, fliJ, fliK, fliL, fliM, fliN
fliO, fliP, fliQ, fliR, fliS, fliT, fliX, fliZ, flxA, hemL, ispE, lolB, modA, modB, modC, motA, motB, motR, oppA, oppB, oppC, oppD, oppF, pdeH, ppdA
ppdB, ppdC, prs, rdcA, rdcB, recC, tap, tar, tcyJ, trg, tsr, ves, yafW, yafX, ycgR, yecF, ygbK, ygdB, yhiL, yjcS, ykfB, ykfF, ykfG, ykfH, ykfI
ynjH

Sigmulon: sigma28 sigmulon
